EC 2.7.7.15: choline-phosphate cytidylyltransferase

Reaction catalysed:
- phosphocholine + CTP + H(+) = CDP-choline + diphosphate
Other names: CTP:phosphocholine cytidylyltransferase; phosphorylcholine transferase
Class: Transferases (EC 2.-.-.-) > Transferring phosphorus-containing groups (EC 2.7.-.-) > Nucleotidyltransferases (EC 2.7.7.-)
Rhea reactions: phosphocholine + CTP + H(+) = CDP-choline + diphosphate (RHEA:18997)
Cofactors recorded on its proteins: Mg(2+) (2)
Pathways recorded on its proteins:
- Phospholipid metabolism; phosphatidylcholine biosynthesis; phosphatidylcholine from phosphocholine (12)
- Lipopolysaccharide biosynthesis (1)
- Cell wall biogenesis; teichoic acid biosynthesis (1)
- Cell wall biogenesis; lipoteichoic acid biosynthesis (1)

Swiss-Prot proteins (15 in 11 organisms):
- Arabidopsis thaliana (Mouse-ear cress): CCT1 (Q9ZV56), CCT2 (F4JJE0)
- Caenorhabditis elegans: pcyt-1 (P49583)
- Cricetulus griseus (Chinese hamster) (Cricetulus barabensis griseus): PCYT1A (P49584)
- Haemophilus influenzae (strain ATCC 51907 / DSM 11121 / KW20 / Rd): licC (P14183)
- Homo sapiens (Human): PCYT1A (P49585), PCYT1B (Q9Y5K3)
- Mus musculus (Mouse): Pcyt1a (P49586), Pcyt1b (Q811Q9)
- Plasmodium falciparum (isolate K1 / Thailand): CTP (P49587)
- Rattus norvegicus (Rat): Pcyt1a (P19836), Pcyt1b (Q9QZC4)
- Saccharomyces cerevisiae (strain ATCC 204508 / S288c) (Baker's yeast): PCT1 (P13259)
- Schizosaccharomyces pombe (strain 972 / ATCC 24843) (Fission yeast): SPCC1827.02c (O74975)
- Streptococcus pneumoniae (strain ATCC BAA-255 / R6): licC (Q8DPI6)
